ERBB2 (v-erb-b2 erythroblastic leukemia viral oncogene homolog 2, neuro/glioblastoma derived oncogene homolog (avian))
Signalling relations curated in SPIKE. Organism: Homo sapiens.

Member of: ERbBs (family)
Upstream: TGFA activates (+) ERBB2 by physical interaction [Xu 2000, PMID 10918572]
Upstream: MIR559 inhibits (-) ERBB2. Luciferase activity assay [Chen 2009, PMID 19486885]
Upstream: NRG1 activates (+) ERBB2 by physical interaction [Xia 2004, PMID 14737100]
Upstream: ERBB2 activates (+) ERBB2 by phosphorylation [Hazan 1990, PMID 1706616]
Upstream: ELAVL1 activates (+) ERBB2 by mrna stability [Scott 2008, PMID 18644987]
Downstream: ERBB2 activates (+) PI3K by physical interaction, acting on PI3K - p85 [Maklad 2009, PMID 18830272]
Downstream: ERBB2 activates (+) GRB2 by physical interaction [Goodearl 2001, PMID 11173924]
Downstream: ERBB2 activates (+) ERBB2 by phosphorylation [Hazan 1990, PMID 1706616]
Downstream: ERBB2 activates (+) PTGS2 by transcription regulation [Wang 2009, PMID 19861462]
Downstream: ERBB2 inhibits (-) CDK1 by phosphorylation [Tan 2002, PMID 12049736]
Downstream: ERBB2 activates (+) PAK1 by phosphorylation [Adam 1998, PMID 9774445]
Interacts with: VAV3 [PMID 16273093]; DOK4 [PMID 16273093]; PTPN3 [PMID 19167335]; IRS1 [PMID 16273093]; PTPRZ1 [PMID 19167335]; PIK3R3 [PMID 16273093]; PTPRC [PMID 19167335]; PTPRB [PMID 19167335]; PTPN12 [PMID 19167335]; PTPN11 [PMID 16273093]; IRS4 [PMID 16273093]; PTPRJ [PMID 19167335]; PTPRG [PMID 19167335]; BCAR3 [PMID 16273093]; NCK2 [PMID 16273093]; IL6ST [PMID 9590694]; MAPK8IP2 [PMID 16273093]; RASA1 [PMID 16273093]; DLG4 (IP) [PMID 16713569]; PTK2 (IP) [PMID 16713569]; MATK [PMID 16273093]; BLK [PMID 16273093]; JAK1 [PMID 16273093]; ITK [PMID 16273093]; ITGB4 (IP) [PMID 16713569]
Interacts with: PLCG1 [PMID 16273093]; PLCG2 [PMID 16273093]; PIK3R2 [PMID 16273093]; PIK3R1 (Y2H) [PMID 11331299, 15680399, 17145710]; PIK3C2B (Y2H) [PMID 10805725, 17145710]; PIK3C2A (Y2H) [PMID 17145710]; DOK1 [PMID 16273093]; VAV1 [PMID 16273093]; VAV2 [PMID 16273093]; KRIT1 [PMID 15080792]; GRB2 (IP) [PMID 11173924, 16273093, 16713569]; GRB7 (IP) [PMID 12853971, 16273093]; TNS3 [PMID 16273093]; CISH [PMID 16273093]; PTPN22 [PMID 19167335]; CRKL [PMID 16273093]; ANKS1A [PMID 16273093]; BMX [PMID 16273093]; DOK6 [PMID 16273093]; SHC3 [PMID 16273093]; ABL1 [PMID 16273093]; APBB1 [PMID 16273093]; SHC2 [PMID 16273093]; SH2B3 [PMID 16273093]; SH2B2 [PMID 16273093]
Interacts with: APBB3 [PMID 16273093]; ABL2 [PMID 16273093]; PTPRU [PMID 19167335]; SH2D3A [PMID 16273093]; TEC [PMID 16273093]; TLN1 [PMID 16273093]; EGFR (IP) [PMID 10572067, 12648464, 16516204, 16713569]; CRK [PMID 16273093]; TXK [PMID 16273093]; BLNK [PMID 16273093]; SLA [PMID 16273093]; SOS1 (IP) [PMID 16713569]; CHN1 [PMID 16273093]; STAT3 [PMID 16273093]; STAT1 [PMID 16273093]; FER [PMID 16273093]; ANKS1B [PMID 16273093]; FGR [PMID 16273093]; SUPT6H [PMID 16273093]; SYK [PMID 16273093]; SH2D1B [PMID 16273093]; PTK2B (IP) [PMID 16713569]; SOCS1 [PMID 16273093]; SLA2 [PMID 16273093]; ERBB2 [PMID 16843263]
Interacts with: ERBB2 [PMID 16843263]; ERBB3 (Y2H) [PMID 10572067, 17145710]; ERBB4 (Y2H) [PMID 10572067, 17145710]; SHC1 (IP) [PMID 9590694, 16273093, 16713569]; SH3BP2 [PMID 16273093]; SH2D2A [PMID 16273093]; MAPK8IP1 [PMID 16273093]; DAB1 [PMID 16273093]; GRAP2 [PMID 16273093]; TNS2 [PMID 16273093]; SH3BGRL3 [PMID 16729043]; RIN1 [PMID 16273093]; RIN2 [PMID 16273093]; SH2D5 [PMID 16273093]; CLNK [PMID 16273093]